# (2R)-4-(Dimethylsulfaniumyl)-2-hydroxybutanoate <=> S,S-Dimethyl-beta-propiothetin
KEGG reaction R13447

## Equation
(2R)-4-(Dimethylsulfaniumyl)-2-hydroxybutanoate <=> S,S-Dimethyl-beta-propiothetin

## Compounds
  S,S-Dimethyl-beta-propiothetin (C04022, C5H10O2S)
  (2R)-4-(Dimethylsulfaniumyl)-2-hydroxybutanoate (C22316, C6H13O3S)

## Pathways
  Sulfur metabolism (map00920)
  Metabolic pathways (map01100)
  Microbial metabolism in diverse environments (map01120)

## Orthologs
  MTHB methyltransferase / DMSHB decarboxylase (dsyGD, K28065)
  DMSHB decarboxylase (DSYE, K28066)

## Comment
  unclear reaction
  decarboxylase

## References
  Wang J et al. Alternative dimethylsulfoniopropionate biosynthesis enzymes in diverse and  abundant microorganisms. Nat Microbiol 9:1979-1992 (2024) PMID:38862603
